Equation: (2E,6E)-farnesyl diphosphate + H2O = (+)-epi-alpha-bisabolol + diphosphate
Left side:
- (2E,6E)-farnesyl diphosphate [2-trans,6-trans-farnesyl diphosphate(3−)]: CHEBI:175763; formula C15H25O7P2, charge -3; SMILES CC(C)=CCC/C(C)=C/CC/C(C)=C/COP(=O)([O-])OP(=O)([O-])[O-]
- H2O [water]: CHEBI:15377; formula H2O, charge 0; SMILES O
Right side:
- (+)-epi-alpha-bisabolol [(+)-epi-α-bisabolol]: CHEBI:68658; formula C15H26O, charge 0; SMILES CC(C)=CCC[C@](C)(O)[C@H]1CC=C(C)CC1
- diphosphate [diphosphate(3−)]: CHEBI:33019; formula HO7P2, charge -3; SMILES O=P([O-])([O-])OP(=O)([O-])O
Reaction SMILES (left to right): CC(C)=CCC/C(C)=C/CC/C(C)=C/COP(=O)([O-])OP(=O)([O-])[O-].[H]O[H]>>[H][C@]1([C@@](C)(O)CCC=C(C)C)CC=C(C)CC1.O=P([O-])([O-])OP(=O)([O-])O
Status: approved, chemically balanced.

Enzymes curated in Swiss-Prot (1 proteins, 1 organisms):
- Phyla dulcis (Aztec sweet herb) (Lippia dulcis): (J7LH11; experimental; PMID:22867794)

Literature: PMID:22867794

Enzyme classification: EC 4.2.3.138, (+)-epi-alpha-bisabolol synthase
Cross-references: MetaCyc RXN-13764; KEGG R10274
Rhea entry RHEA:34503.
